# Benzo[b]fluoranthene
KEGG compound C14320
Also called: 3,4-Benzfluoranthene

[Properties]
* Formula: C20H12
* Exact mass: 252.0939
* Mol weight: 252.31

[Cross-references]
* CAS: 205-99-2
* PubChem: 17395320
* NIKKAJI: J9.273H
